EC 5.4.1.3: 2-methylfumaryl-CoA isomerase

Other names: mesaconyl-CoA C1-C4 CoA transferase
Class: Isomerases (EC 5.-.-.-) > Intramolecular transferases (EC 5.4.-.-) > Transferring acyl groups (EC 5.4.1.-)
Reaction catalysed:
- 2-methylfumaryl-CoA = 3-methylfumaryl-CoA
Rhea reactions: 2-methylfumaryl-CoA = 3-methylfumaryl-CoA (RHEA:38267)
Comments:
- The enzyme, purified from the bacterium Chloroflexus aurantiacus, acts as an intramolecular CoA transferase and does not transfer CoA to free mesaconate.
- It is part of the 3-hydroxypropanoate cycle for carbon assimilation.

Swiss-Prot proteins (1 in 1 organisms):
- Chloroflexus aurantiacus (strain ATCC 29366 / DSM 635 / J-10-fl): mct (A9WC36)
